EC 1.1.99.28: glucose-fructose oxidoreductase

Class: Oxidoreductases (EC 1.-.-.-) > Acting on the CH-OH group of donors (EC 1.1.-.-) > With other acceptors (EC 1.1.99.-)
Reaction catalysed:
- D-fructose + D-glucose = D-glucono-1,5-lactone + D-sorbitol
Rhea reactions: D-fructose + D-glucose = D-glucono-1,5-lactone + D-sorbitol (RHEA:20637)
Comments:
- D-mannose, D-xylose, D-galactose, 2-deoxy-D-glucose and L-arabinose will function as aldose substrates, but with low affinities.
- The ketose substrate must be in the open-chain form.
- The apparent affinity for fructose is low, because little of the fructose substrate is in the open-chain form.
- Xylulose and glycerone (dihydroxyacetone) will replace fructose, but they are poor substrates.
- The enzyme from Zymomonas mobilis contains tightly bound NADP(+).
Cofactors recorded on its proteins: NADP(+) (1)
Pathways recorded on its proteins:
- Carbohydrate metabolism; D-sorbitol biosynthesis; D-sorbitol from D-fructose and D-glucose (1)

Swiss-Prot proteins (1 in 1 organisms):
- Zymomonas mobilis subsp. mobilis (strain ATCC 31821 / ZM4 / CP4): gfo (Q07982)
